Fatty acid biosynthesis
Mus musculus pathway, WikiPathways WP336
This pathway was inferred from Homo sapiens pathway WP357(r30271)] with a 90% conversion rate.
Classified as: fatty acid biosynthetic pathway

The production of fatty acids from acetyl-CoA and NADPH through the use of enzymes known as fatty acid synthases is referred to as fatty acid synthesis. This biological process occurs within the cytoplasm of cells. The majority of acetyl-CoA that is transformed into fatty acids originates from carbohydrates through the glycolytic pathway.

Interactions (the order is not curated; it follows the arrows of the diagram):
1. Pyruvate -> Oxaloacetate (promoted by Pcx)
2. Citrate -> Acetyl-CoA (promoted by Acly)
3. Acetyl-CoA -> Acetyl-ACP (promoted by Fasn)
4. Acetyl-CoA -> Malonyl-CoA (promoted by (Acaca, Acacb))
5. Acetyl-ACP -> Acetyl-synthase (promoted by Fasn)
6. Acetyl-synthase -> Acetoacetyl-ACP (promoted by Fasn)
7. Acetoacetyl-ACP -> beta-hydroxybutyryl (promoted by Fasn)
8. beta-hydroxybutyryl -> Crotonoyl-ACP (promoted by Fasn)
9. Crotonoyl-ACP -> Butyryl-ACP + Fasn
10. Butyryl-ACP -> Palmitoyl-ACP (dashed line)
11. Butyryl-ACP -> Malonyl-CoA (dashed line)
12. Palmitoyl-ACP -> Palmitate (promoted by Fasn)
13. Palmitate -> 3-ketoacyl-CoA (promoted by Acaa2)
14. 3-ketoacyl-CoA -> 3-L-Hydroxyacyl-CoA (promoted by Hadh)
15. 3-L-Hydroxyacyl-CoA -> trans-delta2-enoyl-CoA (promoted by (Echs1, Echdc2, Echdc1, Echdc3, Ech1))
16. trans-delta2-enoyl-CoA -> Acyl-CoA (n+2) (promoted by (Pecr, Mecr, Decr1))
17. Acyl-CoA (n+2) -> Long-Chain fatty acid (promoted by Scd1)
18. Long-Chain fatty acid -> Fatty acyl CoA (promoted by (Acsl5, Acsl4, Acss2, Acsl3, Acsl1, Acsl6))
19. Fatty acyl CoA -> [Triacylglyceride Synthesis pathway] (dashed line)
20. Malonyl-CoA -> Malonyl-ACP (promoted by Fasn)
21. Malonyl-ACP -> Acetoacetyl-ACP (promoted by Fasn)

Genes and proteins (22): Fasn, Echs1, Acsl5, Pecr, Echdc2, Acaca, Echdc1, Acsl4, Scd1, Acss2, Echdc3, Acly, Acsl3, Hadh, Acacb, Acsl1, Pcx, Acaa2, Mecr, Decr1, Acsl6, Ech1

Metabolites: Malonyl-CoA, Acetyl-CoA, Acyl-CoA (n+2)

Linked pathways: Triacylglyceride Synthesis pathway
Diagram labels: TCA Cycle; 6 iterations; less than 6 iterations